Caption: NPY inhibits BAT thermogenesis via reduced SNS outflow. Increased release of NPY in the hypothalamus inhibits sympathetic nerve system (SNS) outflow, particularly norepinephrine (NE) release. Consequently, it inhibits the cAMP-PKA signaling pathway via β-adrenergic receptors. Reduced lipolysis decreases the level of fatty acid storage in the brown adipose tissue, together with reduced uncoupling protin 1 (UCP1) expression and secretion, resulting in reduced thermogenic potential. Consequently, with less fatty acids being transported into the mitochondria by the carnitine palmitoyl transferase (carnitine shuttle) and also reduced UCP1 functioning to dissipate the proton-motive force across the mitochondrial membrane, there is less heat production. Part of the picture is summarized from [].
Paper: Hypothalamus-adipose tissue crosstalk: neuropeptide Y and the regulation of energy metabolism. Wei Zhang, et al. Nutr Metab (Lond). 2014;11:27-27. PMC4066284, F2
Pathway figure: NPY inhibits BAT thermogenesis via reduced SNS outflow
